POGZ promotes homology-directed DNA repair in an HP1-dependent manner.
Source: Biofactoid, through Pathway Commons. Organism: Homo sapiens.
Pathway Commons derived these pairs by rule from the database's reactions. Any PMIDs belong to those reactions, and may not test the pair.

Relations between its molecules:
- Found in complexes with one another: BARD1, BRCA1, CBX5 [PMID 10477523, 11257228, 11504724, 11573085, 12442171, 12485996 and 9 more].

Genes (3): BARD1, BRCA1, CBX5